2,4,5-Trichlorophenol + FADH2 + Oxygen <=> 2,5-Dichloro-p-benzoquinone + FAD + H2O + Cl-
KEGG reaction R05447

## Equation
2,4,5-Trichlorophenol + FADH2 + Oxygen <=> 2,5-Dichloro-p-benzoquinone + FAD + H2O + Cl-

## Compounds
H2O (C00001, H2O)
Oxygen (C00007, O2)
FAD (C00016, C27H33N9O15P2)
Cl- (C00698, Cl)
FADH2 (C01352, C27H35N9O15P2)
2,4,5-Trichlorophenol (C07101, C6H3Cl3O)
2,5-Dichloro-p-benzoquinone (C21104, C6H2Cl2O2)

## Substrate-product pairs
FAD / FADH2 (RC00126)
2,4,5-Trichlorophenol / 2,5-Dichloro-p-benzoquinone (RC03351)

## Pathways
Chlorocyclohexane and chlorobenzene degradation (map00361)
Metabolic pathways (map01100)
Microbial metabolism in diverse environments (map01120)

## Enzymes
(EC 1.14.14.-)

## Orthologs
flavin reductase (tftC, tcpX, K15245)
chlorophenol-4-monooxygenase (tftD, K15246)

## Comment
chlorophenol 4-monooxygenase
